Organism: Homo sapiens
Type: enzyme
General function: Involved in protein kinase activity
Domains: Pkinase (PF00069)

## Associated metabolites
Adenosine triphosphate; ADP

## Gene Ontology
Function: cation binding; protein serine/threonine kinase activity; protein kinase activity; magnesium ion binding; atp binding; adenyl ribonucleotide binding; adenyl nucleotide binding; nucleoside binding; ion binding; metal ion binding; binding; catalytic activity; purine nucleoside binding; kinase activity; transferase activity, transferring phosphorus-containing groups; transferase activity
Process: cell differentiation; cellular developmental process; protein amino acid phosphorylation; phosphorylation; phosphate metabolic process; phosphorus metabolic process; cellular process; metabolic process; cellular metabolic process

## References
PMID 11181995

Protein: HCG1641087 (gene TSSK2, UniProt A0ZT99, HMDBP09466, locus 22q11.21); also called SubName: Testis-specific serine kinase 2